Organism: Wolbachia sp. subsp. Brugia malayi (strain TRS)

Sub-pathway: 5-amino-1-(5-phospho-D-ribosyl)imidazole-4-carboxamide from 5-amino-1-(5-phospho-D-ribosyl)imidazole-4-carboxylate
Step 1 of 2: Phosphoribosylaminoimidazole-succinocarboxamide synthase, gene purC (Wbm0227), UniProt Q5GT56, EC 6.3.2.6
  5-amino-1-(5-phospho-D-ribosyl)imidazole-4-carboxylate + L-aspartate + ATP = (2S)-2-[5-amino-1-(5-phospho-beta-D-ribosyl)imidazole-4-carboxamido]succinate + ADP + phosphate + 2 H(+) [RHEA:22628]
  Evidence for the pathway: by sequence model

Pathway: IMP biosynthesis via de novo pathway (purine metabolism) in Wolbachia sp. subsp. Brugia malayi (strain TRS).
